Organism: Homo sapiens

Regulation collected from pathway and interaction resources:
1. CDK4 (Cyclin-dependent kinase 4) acts on [this gene product] [PhosphoSite, Sparser; PMID 29160310, 30863749, 33643814]
2. ATM (Serine-protein kinase ATM) acts on [this gene product] [PhosphoSite, REACH, Sparser; PMID 34133717, 33446628]
3. LIMK2 (LIM domain kinase 2) inhibits [this gene product] [REACH, SIGNOR, Sparser; PMID 33311589]
4. FOXP3 (Forkhead box protein P3) regulates transcription of [this gene product] [HTRIdb; PMID 20554955]
5. Phosphorylation at Ser6 by CDK4 [PhosphoSite, Sparser; PMID 29160310, 30863749, 33643814]
6. Phosphorylation at Ser59 by LIMK2 [REACH, SIGNOR, Sparser; PMID 33311589]
7. Phosphorylation at Ser119 by ATM [PhosphoSite, REACH, Sparser; PMID 33446628, 34133717]
8. Phosphorylation at Ser171 by LIMK2 [REACH, SIGNOR, Sparser; PMID 33311589]
9. Phosphorylation at Ser226 by LIMK2 [REACH, SIGNOR, Sparser; PMID 33311589]
10. Binding partners, no direction known: AR [HINT, Lit-BM-17; PMID 19762545, 24508459, 25274033, 30244836, 33158056]; BRD3 [BioGRID, HINT; PMID 28805821, 28805820, 28805822, 31026449]; DDIT3 [HPRD, SPIKE; PMID 16189514]; DDIT3 [HPRD, SPIKE; PMID 16189514]; DPPA2 [HPRD, SPIKE; PMID 16189514]; MYD88 [BioGRID, HINT, HPRD, InnateDB, IntAct, Lit-BM-17, SPIKE; PMID 32365080, 31776466, 33961781, 16189514, 21988832, 28514442, 35512704, 26186194]; PTEN [BioGRID, HINT, IntAct, Lit-BM-17; PMID 32297747, 24656772, 27622336]; RTN3 [HPRD, SPIKE; PMID 16189514]; RXRB [HPRD, SPIKE; PMID 16189514]; [this gene product] [BioGRID, HINT, IntAct; PMID 36856266, 19818708, 22632832, 23999291, 25278611, 27220849, 30244836, 30449689, 31026449, 33894201, 34144977, 34599168, 36693379, 35512704]; TRAF1 [HPRD, InnateDB; PMID 11279055]; ZBTB16 [HPRD, SPIKE; PMID 16189514]

Intercellular roles and location: intracellular
SIGNOR pathways: Prostate Cancer
SignaLink pathways: Hedgehog

Target: SPOP
Identifier: O43791
Protein name: Speckle-type POZ protein